Organism: Homo sapiens
Cofactors: 2 Magnesium, 2 Thiamine pyrophosphate
EC: 2.2.1.1
Copies in the complex: 2

Function
Catalyzes the transfer of a two-carbon ketol group from a ketose donor to an aldose acceptor, via a covalent intermediate with the cofactor thiamine pyrophosphate.

Reactions catalysed
D-Glyceraldehyde 3-phosphate + D-Sedoheptulose 7-phosphate <=> D-Ribose 5-phosphate + Xylulose 5-phosphate
D-Erythrose 4-phosphate + Xylulose 5-phosphate <=> Fructose 6-phosphate + D-Glyceraldehyde 3-phosphate

Enzyme or complex: Transketolase (TKT, UniProt P29401)